MNXR132174: UMP kinase

Reaction: 5-Fluoro-UDP (MNXM166546) + ADP (MNXM40333) = 5-Fluoro-UMP (MNXM166547) + ATP (MNXM3)
Not balanced or not checked.
EC numbers: 2.7.4.22 (UMP kinase)

The same reaction in each source database:
- SABIO-RK 13615: ATP + 5-Fluoro-UMP = ADP + 5-Fluoro-UDP
